MNXR206837: reaction in the MetaNetX namespace

Reaction: SCH 488128 (MNXM1560740) [side 1] = SCH 488128 (MNXM1560740) [side 2]
Mass and charge balanced. Transport between compartments.
Compounds:
- SCH 488128 (MNXM1560740; vmhM:sch_488128), C30H28F2NO9, charge -1, SMILES O=C(O)[C@@H]1OC(O[C@@H](CC[C@H]2C(=O)N(C3=CC=C(F)C=C3)[C@@H]2C2=CC=C([O-])C=C2)C2=CC=C(F)C=C2)[C@@H](O)[C@H](O)[C@H]1O

The same reaction in each source database:
- VMH SCH_488128t: SCH 488128 [extracellular] => SCH 488128 [cytosol]
- VMH SCH_488128tex: SCH 488128 [extracellular] => SCH 488128 [periplasm]
